TRBP containing complex (DICER, TRBP, AGO2, RPL7A, EIF6, MOV10)
Homo sapiens, CORUM

The authors show that depletion of eIF6 in human cells specifically abrogates miRNA-mediated regulation of target protein and mRNA levels.

Functions: RNA binding; RNA processing; RNA biosynthetic process
Cell line: HEK 293 cells
Purification: molecular sieving; pull down
Reference: PMID 17507929

Subunits (6):
- TARBP2 (TARBP2 subunit of RISC loading complex): RISC-loading complex subunit TARBP2
- MOV10 (Mov10 RNA helicase): Helicase MOV-10
- AGO2 (argonaute RISC catalytic component 2): Protein argonaute-2
- RPL7A (ribosomal protein L7a): Large ribosomal subunit protein eL8
- EIF6 (eukaryotic translation initiation factor 6): Eukaryotic translation initiation factor 6
- DICER1 (dicer 1, ribonuclease III): Endoribonuclease Dicer
